Carbohydrate sulfotransferase 11 (Carbohydrate sulfotransferase, CHST11, UniProt F1N663)

Organism: not recorded
EC: 2.8.2.-

Reactions catalysed
Phosphoadenosine phosphosulfate + Chondroitin => Adenosine 3',5'-diphosphate + Chondroitin 4-sulfate